Pathway: D-ribose degradation
Organism: Staphylococcus aureus (strain Mu3 / ATCC 700698)

Class: Carbohydrate metabolism

Sub-pathway: D-ribose 5-phosphate from beta-D-ribopyranose
Step 1 of 2: D-ribose pyranase, gene rbsD (SAHV_0268), UniProt A7WXT5, EC 5.4.99.62
  beta-D-ribopyranose = beta-D-ribofuranose [RHEA:25432]
  Location: Cytoplasm
  Evidence for the pathway: by sequence model
